A pathway in Homo sapiens.

How the pathway is wired (the order is not curated; it follows the arrows of the diagram):
1. GLUe <-> GLU (stimulated by GLUT (SLC2A1))
2. GLU <=> G6P (catalysed by HK (HK1))
3. G6P <-> [Pentose phosphate pathway]
4. G6P leads to [Glycogen metabolism]
5. ATP is converted to (H, ADP)
6. ATP <=> ADP
7. F6P <=> G6P (catalysed by GPI)
8. F6P <=> F26BP
9. F6P <=> FBP (catalysed by PFK (PFKM))
10. F26BP stimulates PFK (PFKM) (dashed line)
11. FBP <=> GAP (also taking part, side not shown in the drawing: DHAP; catalysed by ALD (ALDOA))
12. FBP stimulates PK (PKM) (PMID 4729424)
13. GAP <=> BPG (catalysed by GAPDH)
14. BPG <=> _3PG (catalysed by PGK (PGK1))
15. _3PG <-> SER (catalysed by PHGDH)
16. _3PG <=> _2PG (catalysed by PGM (PGAM2))
17. SER <=> GLY (catalysed by GHMT)
18. _2PG <=> PEP (catalysed by ENO (ENO1))
19. PEP is converted to PYR (catalysed by PK (PKM))
20. PYR leads to x 12.5; x 12.5; x 3 (ADP, P, PYR, O₂) (catalysed by PDH)
21. PYR <=> LAC (catalysed by LDH (LDHA))
22. x 12.5; x 12.5; x 3 (ADP, P, PYR, O₂) <=> ATP (catalysed by OXPHOS)
23. LAC <=> LACe (dashed line)
24. AMP stimulates PFK (PFKM)
25. DHAP leads to [Triglyceride synthesis]
26. DHAP <=> GAP (catalysed by TPI (TPI1))
27. (NAD, P) is converted to (NADH, H)
28. ADP is converted to ATP
29. NAD is converted to NADH
30. ATP <=> (ADP, H, P) (catalysed by ATPase)
31. (NADH, ADP, P) is converted to (ATP, NAD) (catalysed by MAS)
32. (ATP, AMP) is converted to ADP (catalysed by AK)
33. NADH is converted to NAD
34. (ADP, PCR) is converted to (ATP, CR) (catalysed by CK)
35. MAL <=> ASP
36. O₂ is converted to H₂O
37. O₂ <=> O2e (dashed line)
38. G6PDH (LTF) leads to G6PDH (LTF)
39. GPHOS leads to GPHOS
40. GSYN leads to GSYN

Also drawn, without a connecting line: x 2.5; x 2.5 (NADH, ADP, P); GPS; H; ALT; GPT; SPT; GRPDH

Members (15): HK1, SLC2A1, PGK1, ENO1, GPI, LDHA, LTF, PKM, ALDOA, PFKM, GAPDH, PGAM2, TPI1, PHGDH, GPT

Compounds: O₂ (CHEBI:26689), ATP (ChEBI 15422), AMP (ChEBI 16027), H (CHEBI:49637), _2PG (HMDB0000362), MAL, BPG (HMDB0001270), PYR (HMDB0000243), GAP (HMDB0001112), ATP (CHEBI:15422), G6P (CHEBI:75052), LAC (HMDB0000190), PEP (HMDB0000263), _3PG (HMDB0000807), GLU (HMDB0000122), F6P (CHEBI:61527), DHAP (HMDB0001473), GLUe (HMDB0000122), ADP (CHEBI:16761), FBP (HMDB0001058), AMP (CHEBI:16027), NAD (CHEBI:15846), P (CHEBI:28659), NADH (CHEBI:16908), LACe (HMDB0000190), F26BP (HMDB0001047), CR (HMDB0000064), PCR (HMDB0001511), SER (HMDB0000187), GLY (HMDB0000187), ASP, H₂O (CHEBI:26689), O2e (CHEBI:26689)

This is the pathway: Aerobic glycolysis - augmented
Organism: Homo sapiens. WikiPathways WP4628.
Classified as: gluconeogenesis pathway; cancer pathway; glycolysis/gluconeogenesis pathway

Glycolysis converts glucose, C₆H₁₂O₆, into pyruvate, CH₃COCOO- and H⁺. The free energy released in this process is used to form the ATP and NADH.
This pathway shows changed glycolytic fluxes during the Warburg effect. It is an extended version of the glycolysis pathway (WP534), and describes content in the computer model of the corresponding supplement, and the article of Shestov et al., 2014. Passive transport of oxygen and lactic acid into the cell is depicted using dashed arrows, which may differ from the original computer model. 

Referred article: Shestov et al., 2014

Linked pathways: Triglyceride synthesis; Serine biosynthesis; Glycogen metabolism; Pentose phosphate pathway
Diagram labels: Extracellular environment; Cytosol; Legend; Stimulation; Catalysis; Conversion; Effector of the reaction pointed at; Conversion of a catalyzing chemical; Pathway; Branch pathway originating from glycolysis; Metabolite; Glycolytic metabolite; Metabolite fixed in computer model; Metabolite only in supplement; Metabolite only in article figure; Metabolite in supplement and article figure, not model; Enzyme; Enzyme or process; Enzyme or process only in supplement; Enzyme or process only in article figure; Enzyme or process in supplement and article figure, not model; Applies to PKA and PKL; does not apply to PKM; NAD; Mitochondrion; Metabolites; color-coded for better visualization; ATP
Notes on components:
- GPI: glucose-6-phosphate isomerase
- G6P: Glucose-6-Phosphate (2-)
References:
- Berg JM et al. (2002) Biochemistry https://www.ncbi.nlm.nih.gov/books/NBK22395/. ISBN 0716730510
- Bricker DK et al. (2012) A mitochondrial pyruvate carrier required for pyruvate uptake in yeast, Drosophila, and humans. Science. PMID 22628558
- Carbonell J et al. (1973) Pyruvate kinase. Classes of regulatory isoenzymes in mammalian tissues. Eur J Biochem. PMID 4729424
- Shestov AA et al. (2014) Quantitative determinants of aerobic glycolysis identify flux through the enzyme GAPDH as a limiting step. Elife. PMID 25009227